Organism: Shigella boydii serotype 18 (strain CDC 3083-94 / BS512)

Member: Anhydro-N-acetylmuramic acid kinase, gene anmK (SbBS512_E1832), UniProt B2U2E0, EC 2.7.1.170
  1,6-anhydro-N-acetyl-beta-muramate + ATP + H2O = N-acetyl-D-muramate 6-phosphate + ADP + H(+) [RHEA:24952]
  Evidence for the pathway: by sequence model
Member: N-acetylmuramic acid 6-phosphate etherase, gene murQ (SbBS512_E2800), UniProt B2TX17, EC 4.2.1.126
  N-acetyl-D-muramate 6-phosphate + H2O = N-acetyl-D-glucosamine 6-phosphate + (R)-lactate [RHEA:26410]
  Evidence for the pathway: by sequence model

Pathway: 1,6-anhydro-N-acetylmuramate degradation (amino-sugar metabolism) in Shigella boydii serotype 18 (strain CDC 3083-94 / BS512).
